# [125I]PACAP-27
Type: peptide

Targets:
- PAC1 receptor [ADCYAP1R1] (agonist; pKd 9.1; human; PMID 11193823)
- VPAC1 receptor [VIPR1] (agonist; human)
- VPAC2 receptor [VIPR2] (agonist; human)